EC 3.2.1.145: galactan 1,3-beta-galactosidase

Reaction catalysed:
- Hydrolysis of terminal, non-reducing beta-D-galactose residues in (1->3)-beta-D-galactopyranans
Comments:
- This enzyme removes not only free galactose, but also 6-glycosylated residues, e.g., (1->6)-beta-D-galactobiose, and galactose bearing oligosaccharide chains on O-6.
- Hence, it releases branches from [arabino-galacto-(1->6)]-(1->3)-beta-D-galactans.
Class: Hydrolases (EC 3.-.-.-) > Glycosylases (EC 3.2.-.-) > Glycosidases, i.e. enzymes hydrolyzing O- and S-glycosyl compounds (EC 3.2.1.-)
